Tissue resident cell activation leads to Increase, Pro-Inflammatory Mediators
Key event relationship 2834, AOP-Wiki
Upstream event: Tissue resident cell activation
Downstream event: Increase, Pro-Inflammatory Mediators

Taxa (evidence): human (low), mouse (moderate), rat (moderate)
Life stages: All life stages (moderate)
Sex: Unspecific (moderate)

Part of:
- Deposition of Energy Leading to Learning and Memory Impairment (AOP 483)

Description:
Tissue-resident cell activation refers to the stimulation of resident cells in organ systems. Tissue-resident immune cells can be found throughout the body, each tissue and organ containing specific resident immune cells (Chen et al., 2018; Gray & Farber, 2022). Monocytes, found in the blood, and macrophages, found in all tissues in the body, are the main components of the immune system (Ivanova & Orekhov, 2016). In the brain, the primary tissue-resident macrophages are microglia, while astrocytes are also important cells found in the brain (Bourgognon & Cavanagh, 2020; Greene-Schloesser et al., 2012; Wang et al., 2020). Activated tissue-resident cells can undergo gliosis, whereby they adopt a hypertrophic morphology and proliferate, exhibiting rounding of the cell body and retraction of cell processes (Greene-Schloesser et al., 2012; Phatnani & Maniatis, 2015). It is well-characterized that activated tissue-resident cells can increase expression of pro-inflammatory mediators (Hladik & Tapio, 2016; Lumniczky, Szatmari & Safrany, 2017; Kaur et al., 2019). Acute inflammation from controlled biosynthesis of pro-inflammatory mediators protects tissue and promotes healing (Kim & Joh, 2006; Vezzani & Viviani, 2015). Prolonged tissue-resident cell activation leads to dysregulation in production or secretion of pro-inflammatory mediators, which results in chronic inflammation and damage to tissue (Kim & Joh, 2006; Vezzani & Viviani, 2015). Additionally, activated tissue-resident cells can show increased levels of transcription factor nuclear factor κB (NF-κB) and activated protein 1 (AP-1) DNA binding due to increased oxidative stress or DNA damage (Betlazar et al., 2016; Lumniczky, Szatmari & Safrany, 2017). Through the activity of NF-κB, AP-1 and other signaling pathways, activated immune cells can together produce/secrete a variety of cytokines and chemokines (Betlazar et al., 2016; Chen et al., 2018; Greene-Schloesser et al., 2012; Kim & Joh, 2006; Phatnani & Maniatis, 2015; Smith et al., 2012; Wang et al., 2020). Chronic secretion of these inflammatory proteins can lead to downstream detriments, such as in the brain, altering blood-brain barrier permeability (Lumniczky, Szatmari & Safrany, 2017).

Evidence collection:
The strategy for collating the evidence to support the relationship is described in Kozbenko et al 2022. Briefly, a scoping review methodology was used to prioritize studies based on a population, exposure, outcome, endpoint statement.

Weight of evidence:
Overall Weight of Evidence: Moderate

Biological plausibility:
Tissue-resident cells recognize pathogens or molecules released by injured or activated cells (Vezzani & Viviani, 2015). In response, resident cells become activated and release various pro-inflammatory mediators (Chen et al., 2018; Gray & Farber, 2022). There is an abundance of studies which explore this relationship using the brain microenvironment, where astrocytes and microglia are the primary tissue-resident cells. After activation, these cells increase in number (whether through proliferation or recruitment), undergo morphological changes and release cytokines (Greene-Schloesser et al., 2012; Kim & Joh, 2006).
Several pathways and molecules are involved in the inflammatory response to activate tissue-resident cells. These molecules include certain pro-inflammatory cytokines and various inflammatory stimuli, such as lipopolysaccharide (LPS), thrombin (a protease), β-amyloid (Aβ), interferon (IFN)-γ, CD40 and gangliosides (Dheen, Kaur & Ling, 2007; Kim & Joh, 2006). For example, LPS can diffuse into brain parenchyma and activate microglia, which then expresses inflammatory mediators and ROS to initiate inflammation (Dheen, Kaur & Ling, 2007; Kim & Joh, 2006). As well, pattern recognition receptor activation, through molecules such as damage-associated molecular pattern molecules (DAMPs), can activate tissue-resident cells and, in turn, lead to pro-inflammatory mediator secretion (Chen et al., 2018).
Once resident cells become activated, various pathways, including the NF-κB transcription factor pathway and the mitogen-activated protein kinase (MAPK)-AP-1 signaling pathway, can result in pro-inflammatory mediator production (Chen et al., 2018; Vezzani & Viviani, 2015; Wang et al., 2020). When activated, microglia and astrocytes are sources of cytokines in the central nervous system (CNS) (Bourgognon & Cavanagh, 2020; Kim & Joh, 2006; Smith et al., 2012; Vezzani & Viviani, 2015; Boyd et al., 2021). Furthermore, uniquely in the brain, astrocyte activation can lead to blood-brain barrier permeability through decreased astrocyte function, which can allow pro-inflammatory mediators to enter from the blood (Lumniczky, Szatmari & Safrany, 2017).
An abundance of studies supports the connectivity of the two key events using activated glial cells in the brain microenvironment. Activated astrocytes express high levels of glial fibrillary acidic protein (GFAP) (Greene-Schloesser et al., 2012), while microglia activation results in the expression of OX-42, Iba1 (activated and non-activated), Mac-1, CD68, F4-80, Glut-5 and CR3/43. These markers play an important role in the phagocytic activity and morphological changes of activated microglia (Jurga, Paleczna & Kuter, 2020). Upon expression of these markers, cells release pro-inflammatory mediators, these can further activate other glial cells (Bourgognon & Cavanagh, 2020). This results in an inflammatory state, that initiates the further release of cytokines including IL-1 and TNF-⍺, IL-6, Cox-2 (Betlazar et al., 2016; Kim & Joh, 2006; Smith et al., 2012) and chemokines MCP-1 and ICAM-1 (Greene-Schloesser et al., 2012; Kyrkanides et al., 2002). Chronic activation of these cells can result in neurodegenerative disease due to their continuous release and the overexpression of potentially cytotoxic molecules, which may eventually lead to cognitive decline (Dheen, Kaur & Ling, 2007; Kaur et al., 2019; Smith et al., 2012). To suppress this activity, anti-inflammatory proteins need to be released such as tumor growth factor (TGF)-β and IL-10; these act to reduce neuron activity (Kim & Joh, 2006; Phatnani & Maniatis, 2015). In a state of chronic inflammation, the production of pro-inflammatory proteins increases, while anti-inflammatory proteins decrease, and this imbalance results in a reduced stress response (Jeon & Kim, 2016).

Empirical evidence:
The evidence supporting the relationship between tissue-resident cell activation leading to increased pro-inflammatory mediators was gathered from studies using human (Chen et al., 2016; Lodermann et al., 2012) and mouse (Dong et al., 2015; Komatsu et al., 2017; Liu et al., 2010; Ramanan et al., 2008; Scharpfenecker et al., 2012; van Neerven et al., 2010; Welser-Alves & Milner, 2013) in vitro cell cultures as well as rat (Lee et al., 2010; Liu et al., 2010; Zhou et al., 2017) and mouse (Dong et al., 2015; Kyrkanides et al. 2002; Parihar et al., 2018) in vivo models. The stressors used were gamma rays (Kyrkanides et al., 2002; Lee et al., 2010), X-rays (Liu et al., 2010; Lodermann et al., 2012; Scharpfenecker et al., 2012), 4He ions (Parihar et al., 2018), nominal photon energy (Zhou et al., 2017) and LPS treatment (Komatsu et al., 2017; van Neerven et al., 2010; Welser-Alves & Milner, 2013). Tissue-resident cell activation is assessed by examining the morphology of activated cells (Dong et al., 2015; Zhou et al., 2017) and the detection of activation markers (Chen et al., 2016; Dong et al., 2015; Liu et al., 2010; Parihar et al., 2018; Scharpfenecker et al., 2012; van Neerven et al., 2010; Welser-Alves & Milner, 2013; Zhou et al., 2017) and AP-1 and NF-κB DNA binding (Komatsu et al., 2017; Lee et al., 2010; Lodermann et al., 2012; Ramanan et al., 2008). Pro-inflammatory mediators, including cytokines, adhesion markers, and inflammatory enzymes were assessed at both the protein and mRNA level although transcriptional responses may not necessarily translate to changes in active signaling molecules. Such studies provide indirect evidence to support the relationship.
Dose Concordance
Many studies demonstrate that activation of tissue-resident cells occurs at lower or the same doses as increased pro-inflammatory mediators. Although, at doses of ionizing radiation less than 1 Gy, evidence suggests anti-inflammatory activation of macrophages instead of towards inflammation (Wu et al., 2017). This was shown after irradiation of human monocytes from 0.1 to 0.7 Gy which resulted in decreased NF-κB nuclear translocation and decreased IL-1β levels (Lodermann et al., 2012). Dong et al. (2015) used various models and endpoints to study this relationship. In vitro mouse microglia showed an activated morphology, increased F4-80 (activated macrophage indicator), and increased levels and expression of TNF-α and IL-1β all after 16 Gy X-rays (Dong et al., 2015). With the same stressor and dose but in mice kidneys, F4-80 and various pro-inflammatory cytokines were increased (Scharpfenecker et al., 2012). In vivo mice with 10 Gy cranial X-ray irradiation showed a similar response (Dong et al., 2015). Activation of glial cells in rat brains as well as levels of IL-1β and TNF-α in BV2 murine microglial cells increased linearly after 2, 4, 6, 8 and 10 Gy X-rays (Liu et al., 2010). Multiple studies found that LPS treatment at 1 µg/mL resulted in both macrophage activation and TNF-α production (Lodermann et al., 2012; Welser-Alves & Milner, 2013). Rats with 10 Gy gamma ray irradiation showed increases in both NF-κB and AP-1 DNA binding activity, indicators of activated microglia. At the same dose, pro-inflammatory mediators TNF-α, IL-1β and MCP-1 also increased (Lee et al., 2010). When human microglia were irradiated with gamma rays, they showed a characteristic activated morphology after 8 Gy, while CR3/43 and Glut-5 (microglial activation markers) showed increased expression after 8 Gy, and IL-1α and TNF-α also showed increased expression after 8 Gy (Chen et al., 2016).
Time Concordance
Many studies observed that tissue-resident cell activation occurs earlier or at the same time as increased pro-inflammatory mediators. Mice irradiated with 4He particles showed increases in both activated microglia and pro-inflammatory chemokine CCL-3 after 1 year (Parihar et al., 2018). In vitro murine microglial cells and in vivo rat brains were irradiated with X-rays and showed increases in activated glial cells, as well as IL-1β and TNF-α pro-inflammatory mediators 24h post-irradiation (Liu et al., 2010). After mouse cranial X-ray irradiation, the number of F4-80 positive cells/mm2 was significantly increased from 3h to 2 weeks with a maximum after 24h, while TNF-α and IL-1β both showed significantly increased levels and expression at many times from 3h to 6 weeks post-irradiation, with maximum levels occurring after 24h (Dong et al., 2015). Gamma ray irradiation of rats showed increased NF-κB and AP-1 DNA binding at 4 and 8h after irradiation, with levels reduced to control after 24h, and mRNA and protein levels of pro-inflammatory mediators TNF-α, IL-1β and MCP-1 in the hippocampus and cerebellum showed a similar trend (Lee et al., 2010). Juvenile rats irradiated with 4MV photon energy showed that microglial density increased at 6 and 24 h post-irradiation in the external germinal layer of the cerebellum, while IL-1α, IL-1β, IL-6, IL-18, GRO/KC and CCL-2 were all significantly increased after 24h (Zhou et al., 2017). Human microglia irradiated with gamma rays showed a characteristic activated morphology after 7 days (Chen et al., 2016). In addition, activation markers CR3/43 and Glut-5 were expressed after 2 weeks and Glut-5 continued expression after 1 week and 10 days. IL-1α and TNF-α showed increased expression after 7 days, which was slightly lower after 2 weeks, but still significant (Chen et al., 2016).
Incidence Concordance
Two studies identified an incidence-concordant relationship between tissue resident cell activation and increase in pro-inflammatory mediators. Parihar et al. (2018) found increased microglial activation after mice were irradiated with 5 and 30 cGy 4He particles. Chemokine CCL-3 was increased slightly after both 5 and 30 cGy. Zhou et al. (2017) irradiated juvenile rats with a single dose of 6 Gy nominal photon energy (4MV) and showed microglial proliferation in the external germinal layer of the cerebellum, while cytokines (IL-6, IL-18) and chemokines (CCL-2, GRO/KC) increased significantly.
Essentiality
In the absence of tissue-resident cell activation, an increase in pro-inflammatory mediators is not expected. The activation of tissue-resident cells can be attenuated by tamoxifen. Tamoxifen, an estrogen receptor modulator that can serve as a radiosensitizer, attenuated microglial activation and significantly decreased inflammatory cytokine production, including IL-1β and TNF-α, compared to the X-ray irradiated samples (4, 6, 8, 10 Gy) in absence of tamoxifen (Liu et al., 2010). A study by van Neerven et al. (2010) pretreated cells of mice cerebral cortices with a transcriptional activator, retinoic acid (RA) containing anti-inflammatory effects, for 12 h, and then exposed the cells for another 12 h to RA and LPS, an endotoxin which induces production of IL-1β, IL-6, TNFα in astrocytes. RA, when used with LPS, led to a significant reduction of the LPS-induced release of IL-1β, IL-6, TNF-α (van Neerven et al., 2010). Similarly, N-acetyl-L-cysteine (NAC) at 40 and 80 µM was able to reduce the LPS-induced levels of IL-6, TNF-α while preventing NF-κB nuclear translocation (Komatsu et al., 2017). NF-κB and AP-1 transcription factors binding to DNA indicate activated microglia, which was observed post-irradiation in the study by Ramanan et al. (2008). Radiation led to an increase in TNFα and IL-1β expression in microglia cultures, as well as an increase in Cox-2 protein levels. Treatment with SP 600125 (SP), a specific c-jun kinase inhibitor, which prevented AP-1 binding to DNA, was found to inhibit the radiation-induced increase in TNF-α, IL-1β, and Cox-2 expression. In contrast, treating BV-2 cells with 6-amino-4-(4-phenoxyphenylethylamino) quinazoline (Q), NF-κB activation inhibitor, prevented the increase in NF-κB binding to DNA, thus blocking the activation of tissue-resident cells, which then inhibited the radiation-induced increase in IL-1β expression but allowed the radiation-induced increases in Cox-2 and TNF-α. (Ramanan et al., 2008). Proinflammatory marker, ICAM-1, increased by 2.2-fold 72 h following 35 Gy irradiation (Kyrkanides et al. 2002). However, inhibition of Cox-2, a microglial activator, by NS-398 led to a 0.6-fold decrease in ICAM-1 levels induced by radiation in the brain (Kyrkanides et al. 2002).

Uncertainties and inconsistencies:
-
More work could be done to observe this relationship in human models.
-
Limited data is available to support an understanding of this relationship at low doses (<0.1 Gy).

Known modulating factors:
Modulating factor | Details | Effects on the KER | References
Drug | Flavonoids | Flavonoids can inhibit NF-κB, preventing transcription of pro-inflammatory mediators in active glial cells. | Wang et al., 2020
Drug | Tamoxifen (estrogen receptor modulator commonly used in breast cancer treatment) | Treatment with Tamoxifen decreased the radiation-induced activation of glial cells. It also consistently decreased the amount of TNF-α and IL-1β and blood-brain barrier permeability after irradiation at various doses. | Liu et al., 2010
Drug | RA (modulates inflammatory effects in different cell types) | RA treatment completely inhibited the increase in pro-inflammatory mediators after LPS-induced glial activation. | van Neerven et al., 2010
Drug | SP (JNK, c-jun N-terminal kinase, inhibitor) | AP-1 DNA binding (glial activation) was reduced by SP treatment after irradiation. TNF-α, Cox-2 and IL-1β were reduced by SP treatment after irradiation or viral infection. | Ramanan et al., 2008
Drug | Q (NF-κB inhibitor) | NF-κB DNA binding (glial activation) was reduced by Q treatment after irradiation. IL-1β was also reduced by Q treatment after irradiation. | Ramanan et al., 2008
Drug | NS-398 (Cox-2 inhibitor) | Treatment with NS-398 reduced TNF-α, IL-1β, IL-6, ICAM-1 and MCP-1 expression after irradiation. | Kyrkanides et al., 2002
Age | Increased age | Aging tissue becomes more sensitive to immune signals and increases inflammation. In the aging brain, microglia will produce more pro-inflammatory mediators. | Patterson, 2015
Drug | NAC | NAC treatment inhibited pro-inflammatory mediator production in macrophages. | Komatsu et al., 2017

Quantitative understanding:
The table below provides some representative examples of quantitative linkages between the two key events. It was difficult to identify a general trend across all the studies due to differences in experimental design and reporting of the data. All data is statistically significant unless otherwise stated.
Dose Concordance
Reference | Experiment Description | Result
Liu et al., 2010 | In vivo. BV2 murine microglia were irradiated with 0, 2, 4, 6, 8 or 10 Gy X-rays to measure microglial activation, and OX-42 and GFAP staining was performed on 15 Gy irradiated rat brains to measure microglial and astrocyte activation, respectively. In vitro. BV-2 murine microglia were irradiated with 0, 2, 4, 6, 8 or 10 Gy X-rays to determine cytokines IL-1β and TNF-α production. Glial activation was identified by light microscopy and immunohistochemistry. ELISA was used to assess cytokine levels of IL-1β and TNF-α. | Irradiation of in vitro microglia cultures caused a dose-dependent increase in microglial activation from 0 to 10 Gy. At 15 Gy, in vivo astrocyte activation increased 5-fold, while microglial activation increased 3-fold. Levels of IL-1β and TNF-α production were also dose-dependently increased following 0 to 10 Gy irradiated microglia, resulting in an 8.6-fold increase for IL-1β and a 6.8-fold increase for TNF-α after 10 Gy.
Welser-Alves & Milner, 2013 | In vitro. Cultures of microglia and astrocytes from postnatal mouse central nervous system were stimulated with 1 µg/mL LPS. ELISA and immunocytochemistry were used to measure glial cytokine (TNF-α) production with Mac-1 as a microglial marker. | Microglia activation with 1 µg/mL LPS led to increased TNF-α production from 40.6 pg/ml to 1875.0 pg/ml, and TNF-α showed co-localization with Mac-1 positive microglia. TNF-α was not present in astrocytes.
Lee et al., 2010 | In vivo. Rats received whole-brain gamma ray irradiation at 10 Gy. Levels of AP-1 and NF-κB (microglial activation) as well as pro-inflammatory mediators TNF-α, IL-1β, IL-6, and MCP-1 were determined in the hippocampus and cortex. AP-1 and NF-κB DNA binding was determined through electrophoretic mobility shift assay (EMSA), and pro-inflammatory mediator levels were determined using enzyme-linked immunosorbent assay (ELISA). | After 10 Gy, DNA binding of NF-κB and AP-1 increased a maximum of 3.6-fold and 2.8-fold, respectively. Hippocampus: After 10 Gy at maximum, TNF-α was increased 23-fold, IL-1β increased 10-fold, IL-6 did not significantly change, and MCP-1 increased 1.6-fold. Cortex: After 10 Gy at maximum, TNF-α increased 30-fold, IL-1β increased 7-fold. IL-6 did not significantly change, and MCP-1 increased 2.2-fold.
Chen et al., 2016 | In vitro. Human CHME5 microglia were irradiated with various doses of 137Cs gamma radiation delivered acutely over 1-3 min. Microglial activation markers CR3/43 and Glut-5 were determined by Western blot, morphology of microglia was determined through fluorescence microscopy, and expression of cytokines IL-1α and TNF-α were determined through RT-PCR. | After 8 Gy, microglia showed a characteristic activated morphology, but not after 0.5 Gy. CR3/43 and Glut-5 were both expressed after 8 Gy, but not 0.5 Gy. mRNA levels measured at 8 Gy were found to increase a maximum of 7.8-fold for IL-1α and 5.8-fold for TNF-α.
Dong et al., 2015 | In vivo and in vitro. BV2 mouse microglial cells and C57BL/6J mice brains were irradiated with various doses of X-rays. Iba1 staining was performed to determine cell morphology, while anti-F4-80 antibodies were used to determine microglial activation. TNF-α and IL-1β levels were determined through RT-PCR, ELISA (in vitro), and Western blot (in vivo). | In vitro: At 16 Gy, microglia adopted a characteristic activated morphology while F4-80 was greatly upregulated. Also at 16 Gy, IL-1β expression increased a maximum of 23-fold, TNF-α expression increased a maximum of 13-fold, IL-1β increased from 0 to a maximum of 530 pg/mL, and TNF-α increased from almost 0 to a maximum of 115 pg/mL. In vivo: The number of F4-80 positive cells/mm2 increased from 9 to a maximum of 40 after 10 Gy. Also at 10 Gy, IL-1β expression increased a maximum of 7-fold, TNF-α expression increased a maximum of 5-fold, IL-1β levels increased a maximum of 10-fold, and TNF-α levels increased a maximum of 5-fold compared to controls.
Komatsu et al., 2017 | In vitro. Murine macrophage RAW264 cell line activation was induced by 1 µg/mL LPS treatment. Activation was determined through NF-κB nuclear translocation measured by western blot. Pro-inflammatory mediators TNF-α and IL-6 were measured by ELISA. | After LPS treatment, cytosolic NF-κB decreased 0.64-fold, nuclear NF-κB increased 7.2-fold and IκB (NF-κB inhibitor) decreased 0.21-fold. Both TNF-α and IL-6 were increased from around 0 ng/mL to about 70 and 30 ng/mL, respectively.
Lodermann et al., 2012 | In vitro. Human monocytic leukemia cell lines were irradiated with X-rays at 0.1, 0.3, 0.5, 0.7 and 1 Gy. Activation was determined through NF-κB nuclear translocation by western blot. IL-1β was measured by ELISA. | NF-κB and IL-1β both showed linear decreases from 0.1 to 0.7 Gy, resulting in maximum decreases of 0.6- to 0.7-fold. Although, the decrease for NF-κB was nonsignificant. No changes were observed at 1 Gy.
Scharpfenecker et al., 2012 | In vitro. Mice kidneys were irradiated with 16 Gy of X-rays. Immunofluorescence staining was performed for IL-6, IL-1β and macrophage marker F4-80. | F4-80 positive area increased by 6.7 and 3.8-fold in Eng+/+ and Eng+/- irradiated mice respectively. Macrophages in irradiated mouse kidney led to IL-6 and IL-1β production.
Time Concordance
Reference | Experiment Description | Result
Parihar et al., 2018 | In vivo. C57BL/6 J mice were irradiated with 4He particles 1 year after irradiation. The level of CCL-3 was determined in the brain, and microglial activation was determined by immunohistochemistry in the perirhinal cortex. | At maximum, there was a 3.8-fold increase in activated microglia, CCL-3 increased 2.2-fold.
Liu et al., 2010 | In vitro. BV2 murine microglia were irradiated with X-rays to measure microglial activation after 24h, and OX-42 and GFAP staining was performed on irradiated rat brains to measure microglial and astrocyte activation, respectively, after 3 days. BV-2 murine microglia were irradiated with X-rays to determine cytokines IL-1β and TNF-α production after 24h. Glial activation was identified by light microscopy and immunohistochemistry. ELISA was used to assess cytokine levels of IL-1β and TNF-α. | 10 Gy irradiation of microglia cultures caused an increase in microglial activation after 24h. At 15 Gy after 3 days, astrocyte activation increased 5-fold, while microglial activation increased 3-fold. Levels of IL-1β and TNF-α were also increased in 10 Gy irradiated microglia, resulting in an 8.6-fold increase for IL-1β and a 6.8-fold increase for TNF-α after 24h.
Lee et al., 2010 | In vivo. Rats received whole-brain gamma ray irradiation at 10 Gy. Levels of AP-1 and NF-κB (microglial activation) as well as pro-inflammatory mediators TNF-α, IL-1β, IL-6, and MCP-1 were determined 4, 8, and 24h after irradiation in the hippocampus and cortex. AP-1 and NF-κB DNA binding was determined through electrophoretic mobility shift assay (EMSA), and pro-inflammatory mediator levels were determined using enzyme-linked immunosorbent assay (ELISA). | DNA binding of NF-κB and AP-1 increased a maximum of 3.6-fold and 2.8-fold, respectively, after 8h. Binding activity returned to control levels after 24h. Hippocampus: At control, TNF-α was 3.6 pg/mg protein, which increased 23-fold after 4 hours, 8.3-fold after 8h, and 3.6-fold after 24h. IL-1β increased linearly from 4 to 24h, reaching a 10-fold maximum increase. IL-6 did not significantly change other than a non-significant decrease over 24h, even though an increase in IL-6 mRNA was observed at 4h with RT-qPCR. MCP-1 showed a maximum increase of 1.6-fold after 8h. Cortex: At control, TNF-α was 4.4 pg/mg protein, which increased 30-fold after 4 hours, 13-fold after 8h, and 4.1-fold after 24h. IL-1β showed a maximum increase of 7-fold after 4h. IL-6 did not significantly change other than a non-significant decrease over 24h, even though an increase in IL-6 mRNA was observed at 4h with RT-qPCR. MCP-1 showed a maximum increase of 2.2-fold after 8h.
Chen et al., 2016 | In vitro. Human CHME5 microglia were irradiated with 8 Gy gamma radiation (137Cs source) delivered acutely over 1-3 min. Microglial activation markers CR3/43 and Glut-5 were determined by Western blot, morphology of microglia was determined through fluorescence microscopy, and expression of cytokines IL-1α and TNF-α were determined through RT-PCR. | Beginning after 7 days, microglia showed a characteristic activated morphology. CR3/43 was expressed after 2 weeks, while Glut-5 was expressed after 1 week, 10 days, and 2 weeks. After 7 days, mRNA levels were found to increase a maximum of 7.8-fold for IL-1α and 5.8-fold for TNF-α. mRNA levels dropped slightly but were still above controls after 2 weeks.
Zhou et al., 2017 | In vivo. Juvenile rats were irradiated with 4MV nominal photon energy and a single dose of 6 Gy (2.3 Gy/min). At 6 or 24h, the molecular and cellular changes in the EGL of the cerebellum was studied. Immunohistochemistry staining was used to measure Iba1 (microglia marker) with morphometry analysis performed on microglia. Luminex assay measured cytokines, chemokines and growth factors for the inflammatory response. | Microglia density increased by 2.3-fold after 6 h and 6.77-fold 24 h post-irradiation. Most of the iba1-positive cells had a bushy or amoeboid morphology, signifying an activated state. At 6 h of irradiation, IL-1α and CCL-2 increased by 2-2.8-fold. IL-1β decreased at 6 h then slightly increased at 24 h post-irradiation. IL-6, IL-18, GRO/KC, VEGF, and GM-CSF all increased significantly at 24 h compared to the control group.
Dong et al., 2015 | In vivo and in vitro. BV2 mouse microglial cells and C57BL/6J mice brains were irradiated with X-rays. Iba1 staining was performed to determine cell morphology, while anti-F4-80 antibodies were used to determine microglial activation. TNF-α and IL-1β levels were determined through RT-PCR, ELISA (in vitro), and Western blot (in vivo) from 3h to 6 weeks after irradiation. | In vivo, the number of F4-80 positive cells/mm2 increased from 9 to a maximum of 40 after 24h, decreased over 2 weeks, and returned to control levels at 4 and 6 weeks. IL-1β expression increased to a maximum after 72h and was significantly increased from 6h to 6 weeks. TNF-α expression was a maximum after 3 and 6h, was at controls from 24h to 1 week, and was increased again from 2 to 6 weeks. IL-1β levels were high after 3h, lower at 6h, increased to a maximum at 2 weeks, then decreased at 4 and 6 weeks. TNF-α levels increased to a maximum after 72h, then decreased until 4 weeks, where they increased again after 6 weeks. In vitro. IL-1β levels reached a maximum at 3h, but then decreased at 6h, before rising again at 12h. TNF-α levels remained elevated up to 24h, although its peak was at 6h.
Incidence Concordance
Reference | Experimental Description | Result
Parihar et al., 2018 | In vivo. C57BL/6 J mice were irradiated with 4He particles at either 5 or 30 cGy (5 cGy/min). The level of CCL-3 was determined in the brain, and microglial activation was determined by ED-1 immunohistochemistry in the perirhinal cortex. | Microglial activation increased 3.5-fold after 5 cGy and 3.8-fold after 30 cGy. CCL-3 increased 1.4-fold (non-significant, ns) after 5 cGy and 2.2-fold after 30 cGy.
Zhou et al., 2017 | In vivo. Juvenile rats were irradiated with 4 MV nominal photon energy and a single dose of 6 Gy (2.3 Gy/min). At 6 or 24h, the molecular and cellular changes in the EGL of the cerebellum was studied. Immunohistochemistry staining was used to measure Iba1 (microglia marker) with morphometry analysis performed on microglia. Luminex assay measured cytokines, chemokines and growth factors for the inflammatory response. | Microglia density increased by 2.3-fold after 6 h and 6.77-fold 24 h post-irradiation. Most of the iba1-positive cells had a bushy or amoeboid morphology, signifying an activated state. At 6 h of irradiation, IL-1α and CCL-2 increased by 2-2.8-fold. IL-1β decreased at 6 h then slightly increased at 24 h post-irradiation. IL-6, IL-18, GRO/KC, VEGF, and GM-CSF all increased significantly at 24 h compared to the control group.

Feedback loops:
It is well-characterized that activated tissue-resident cells can increase expression of pro-inflammatory mediators (Hladik & Tapio, 2016; Lumniczky, Szatmari & Safrany, 2017; Kaur et al., 2019). However, there exists a feedforward loop for this key event relationship as pro-inflammatory mediators can also activate tissue-resident cells within the brain and perpetuate the inflammatory response (Kim & Joh, 2006; Vezzani & Viviani, 2015). Thus, after stimulation by cytokines, chemokines or inflammogens such as from damaged neurons, microglia and astrocytes activate inflammatory signaling pathways, which result in increased expression and/or release of inflammatory mediators such as cytokines, eicosanoids, and metalloproteinases (Dong & Benveniste, 2001; Bourgognon & Cavanagh, 2020). Various studies have shown that overexpression of IL-1β in mouse models resulted in the appearance of inflammatory markers including activated glial cells and increased pro-inflammatory cytokine and chemokine mRNAs (Hein et al., 2010; Moore et al., 2009). Additionally, IL-6 plays a role in activating glial cells as mouse models with IL-6 knocked out showed reduced astrocytic population, as well as a reduced ability in activating microglia (Klein et al., 1997). Cytokines and chemokines can also increase the permeability of the blood-brain barrier, further increasing pro-inflammatory mediator levels (Lumniczky, Szatmari & Safrany, 2017).

Taxonomic applicability:
Evidence for this relationship comes from in vitro mouse- and human-derived models, as well as in vivo mouse and rat models. The relationship is not sex or life stage specific.

References:
Betlazar, C. et al. (2016), "The impact of high and low dose ionising radiation on the central nervous system", Redox Biology, Vol. 9, Elsevier B.V., https://doi.org/10.1016/j.redox.2016.08.002.
Bourgognon, J. M. and J. Cavanagh. (2020), "The role of cytokines in modulating learning and memory and brain plasticity", Brain and Neuroscience Advances, Vol. 4, SAGE Publications, https://doi.org/10.1177/2398212820979802.
Boyd, A. et al. (2021), "Control of Neuroinflammation through Radiation-Induced Microglial Changes", Cells, Vol. 10/9, Multi-Disciplinary Digital Publishing Institute (MDPI), Basel, https://doi.org/10.3390/cells10092381.
Chen, H. et al. (2016), "Delayed activation of human microglial cells by high dose ionizing radiation", Brain Research, Vol. 1646, Elsevier B.V., https://doi.org/10.1016/j.brainres.2016.06.002.
Chen, L. et al. (2018). “Inflammatory responses and inflammation-associated diseases in organs”, Oncotarget, Vol.9/6, Oncotarger, Orchard Park, https://doi.org/10.18632/oncotarget.23208
Dheen, S. T., C. Kaur and E. Ling. (2007), "Microglial Activation and its Implications in the Brain Diseases", Current Medicinal Chemistry, Vol. 14/11, Bentham Science Publishers https://doi.org/10.2174/092986707780597961.
Dong, Y. and E. N. Benveniste. (2001), "Immune function of astrocytes", Glia, Vol. 36/2, John Wiley & Sons, Hoboken, https://doi.org/10.1002/glia.1107.
Dong, X. et al. (2015), "Relationship between irradiation-induced neuro-inflammatory environments and impaired cognitive function in the developing brain of mice", International Journal of Radiation Biology, Vol. 91/3, Informa Healthcare, London, https://doi.org/10.3109/09553002.2014.988895.
Gray, J. I., & D. L. Farber (2022). “Tissue-Resident Immune Cells in Humans”, Annual Review of Immunology, Vol. 40/1, Annual Reviews, San Mateo, https://doi.org/10.1146/annurev-immunol-093019-112809
Greene-Schloesser, D. et al. (2012), "Radiation-induced brain injury: A review", Frontiers in Oncology, Frontiers Media, Lausanne, https://doi.org/10.3389/fonc.2012.00073.
Hein, A. M. et al. (2010), "Sustained hippocampal IL-1β overexpression impairs contextual and spatial memory in transgenic mice", Brain, Behavior, and Immunity, Vol. 24/2, https://doi.org/10.1016/j.bbi.2009.10.002.
Hladik, D. and S. Tapio. (2016), "Effects of ionizing radiation on the mammalian brain", Mutation Research, Vol. 770, Elsevier B.V., https://doi.org/10.1016/j.mrrev.2016.08.003.
Ivanova, E. A., & A. N. Orekhov. (2016), “Monocyte Activation in Immunopathology: Cellular Test for Development of Diagnostics and Therapy”, Journal of Immunology Research, Vol. 2016, Hindawi, https://doi.org/10.1155/2016/4789279
Jeon, S. W. and Y. K. Kim. (2016), "Neuroinflammation and cytokine abnormality in major depression: Cause or consequence in that illness?", World Journal of Psychiatry, Vol. 6/3, https://doi.org/10.5498/wjp.v6.i3.283.
Jurga, A. M., M. Paleczna and K. Z. Kuter et al. (2020), "Overview of General and Discriminating Markers of Differential Microglia Phenotypes", Frontiers in Cellular Neuroscience, Vol. 14, Frontiers Media S.A., Lausanne, https://doi.org/10.3389/fncel.2020.00198.
Kaur, D., V. Sharma and R. Deshmukh. (2019), "Activation of microglia and astrocytes: a roadway to neuroinflammation and Alzheimer’s disease", Inflammopharmacology, Vol. 27/4, Springer Nature, Berlin, https://doi.org/10.1007/s10787-019-00580-x.
Kim, Y. S. and T. H. Joh. (2006), "Microglia, major player in the brain inflammation: their roles in the pathogenesis of Parkinson’s disease", Experimental & Molecular Medicine, Vol. 38/4, Springer Nature, Seoul, https://doi.org/10.1038/emm.2006.40.
Klein, M. A. et al. (1997), "Impaired neuroglial activation in interleukin-6 deficient mice", Glia, Vol. 19/3, https://doi.org/10.1002/(SICI)1098-1136(199703)19:3<227::AID-GLIA5>3.0.CO;2-W.
Komatsu, W. et al. (2017), “Nasunin inhibits the lipopolysaccharide-induced pro-inflammatory mediator production in RAW264 mouse macrophages by suppressing ROS-mediated activation of PI3 K/Akt/NF-κB and p38 signaling pathways”, Bioscience, Biotechnology, and Biochemistry, Vol. 81/10, Elsevier, https://doi.org/10.1080/09168451.2017.1362973
Kyrkanides, S. et al. (2002), "Cyclooxygenase-2 modulates brain inflammation-related gene expression in central nervous system radiation injury", Molecular Brain Research, Vol. 104/2, Elsevier, https://doi.org/10.1016/S0169-328X(02)00353-4.
Lee, W. H. et al. (2010), "Irradiation induces regionally specific alterations in pro-inflammatory environments in rat brain", International Journal of Radiation Biology, Vol. 86/2, Informa, London, https://doi.org/10.3109/09553000903419346.
Liu, J. L. et al. (2010), "Tamoxifen alleviates irradiation-induced brain injury by attenuating microglial inflammatory response in vitro and in vivo", Brain Research, Vol. 1316, Elsevier B.V., https://doi.org/10.1016/j.brainres.2009.12.055.
Lodermann, B. et al. (2012), “Low dose ionising radiation leads to a NF-κB dependent decreased secretion of active IL-1β by activated macrophages with a discontinuous dose-dependency”, International Journal of Radiation Biology, Vol. 88/10, Informa, London, https://doi.org/10.3109/09553002.2012.689464
Lumniczky, K., T. Szatmári and G. Sáfrány. (2017), "Ionizing Radiation-Induced Immune and Inflammatory Reactions in the Brain", Frontiers in Immunology, Vol. 8, Frontiers Media S.A., Lausanne, https://doi.org/10.3389/fimmu.2017.00517.
Moore, A. H. et al. (2009), "Sustained expression of interleukin-1β in mouse hippocampus impairs spatial memory", Neuroscience, Vol. 164/4, https://doi.org/10.1016/j.neuroscience.2009.08.073.
Parihar, V. K. et al. (2018), "Persistent nature of alterations in cognition and neuronal circuit excitability after exposure to simulated cosmic radiation in mice", Experimental Neurology, Vol. 305, Elsevier B.V., https://doi.org/10.1016/j.expneurol.2018.03.009.
Patterson, S. L. (2015), "Immune dysregulation and cognitive vulnerability in the aging brain: Interactions of microglia, IL-1β, BDNF and synaptic plasticity", Neuropharmacology, Vol. 96, Elsevier B.V., https://doi.org/10.1016/j.neuropharm.2014.12.020.
Phatnani, H. and T. Maniatis. (2015), "Astrocytes in Neurodegenerative Disease: Table 1.", Cold Spring Harbor Perspectives in Biology, Vol. 7/6, Cold Spring Harbor Laboratory Press, https://doi.org/10.1101/cshperspect.a020628.
Ramanan, S. et al. (2008), "PPARα ligands inhibit radiation-induced microglial inflammatory responses by negatively regulating NF-κB and AP-1 pathways", Free Radical Biology and Medicine, Vol. 45/12, Elsevier B.V., https://doi.org/10.1016/j.freeradbiomed.2008.09.002.
Scharpfenecker, M. et al. (2012), “The TGF-β co-receptor endoglin regulates macrophage infiltration and cytokine production in the irradiated mouse kidney”, Radiotherapy and Oncology, Vol. 105/3, Elsevier B.V., https://doi.org/10.1016/J.RADONC.2012.08.021
Smith, J. A. et al. (2012), "Role of pro-inflammatory cytokines released from microglia in neurodegenerative diseases", Brain Research Bulletin, Vol. 87/1, Elsevier B.V., https://doi.org/10.1016/j.brainresbull.2011.10.004.
van Neerven, S. et al. (2010), "Inflammatory cytokine release of astrocytes in vitro is reduced by all-trans retinoic acid", Journal of Neuroimmunology, Vol. 229/1–2, Elsevier B.V., https://doi.org/10.1016/j.jneuroim.2010.08.005.
Vezzani, A. and B. Viviani. (2015), "Neuromodulatory properties of inflammatory cytokines and their impact on neuronal excitability", Neuropharmacology, Elsevier B.V., https://doi.org/10.1016/j.neuropharm.2014.10.027.
Wang, Q. et al. (2020), "Radioprotective effect of flavonoids on ionizing radiation-induced brain damage", Molecules, MDPI AG, Basel, https://doi.org/10.3390/molecules25235719.
Welser-Alves, J. V. and R. Milner. (2013), "Microglia are the major source of TNF-α and TGF-β1 in postnatal glial cultures; Regulation by cytokines, lipopolysaccharide, and vitronectin", Neurochemistry International, Vol. 63/1, Elsevier B.V., https://doi.org/10.1016/j.neuint.2013.04.007.
Wu, Q. et al. (2017), “Macrophage biology plays a central role during ionizing radiation-elicited tumor response”, Biomedical Journal, Vol. 40/4, Elsevier, https://doi.org/10.1016/j.bj.2017.06.003
Zhou, K. et al. (2017), "Radiation induces progenitor cell death, microglia activation, and blood-brain barrier damage in the juvenile rat cerebellum", Scientific Reports, Vol. 7, Springer Nature, London, https://doi.org/10.1038/srep46181.